Possible Homo sapiens genes, matched automatically to the figure's text: WNT1, EGFR, IRS2, PI3, RAF1, CTNNB1, IQGAP1, PTEN, NOX4, MTOR, TRIM16

Caption: Estrogen and estrogen receptor-mediated pathways in thyroid cancer. (a) PI3K/AKT/mTOR pathway: activation of PI3K promotes cell proliferation and differentiation. PTEN gene can prevent PI3K phosphorylation and promote apoptosis, while activation of Bcl-2 gene promotes cell proliferation; AKT can promote NF-κB nuclear translocation, activate target genes, and promote cell survival. (b) Ras/Raf/MEK/extracellular signal-regulated kinase (ERK) pathway: E2 can make mitogen-activated protein (MAP) kinase isoenzymes and ERK 1/2 strongly phosphorylated, and then promote the expression changes of apoptosis-related factors, such as Bcl-2, Bax, and cyclinD1, increasing the ability of cell proliferation and survival. ERα can interact directly with IQGAP1 to phosphorylate ERK1/2 thereby promoting cell proliferation. (c) Reactive oxygen species (ROS)-related pathways: E2 can stimulate ROS production by acting on NOX4 that may be located in the plasma membrane, endoplasmic reticulum, nuclear membrane, and mitochondria, and then ROS induces the overexpression of HIF-1α. (d) E2 increases cyclin D1 protein expression and reduces the expression of p27 and β-catenin by ERα. Overexpression of ERα or ERβ decreased the activity of PPARγ protein, thereby significantly promoting the proliferation and migration of thyroid cancer cells. TRIM16 has “anti-estrogen” activity, and its anti-estrogen action is mainly concentrated in ERβ.
Paper: Signal Pathway of Estrogen and Estrogen Receptor in the Development of Thyroid Cancer. Jian Liu, et al. Front Oncol. 2021;11:593479. PMC8113849, F1
Pathway figure: Estrogen and estrogen receptor-mediated pathways in thyroid cancer
